yupingfeng
Mus musculus, Comparative Toxicogenomics Database, MeSH C532967

Interactions in context:
- yupingfeng inhibits the reaction [Ovalbumin results in increased expression of and results in increased phosphorylation of AKT1 protein] (PMID 37004399)
- yupingfeng inhibits the reaction [Ovalbumin results in increased expression of IKBKB protein] (PMID 37004399)
- yupingfeng inhibits the reaction [Ovalbumin results in increased expression of IL13 mRNA] (PMID 37004399)
- yupingfeng inhibits the reaction [Ovalbumin results in increased expression of IL13 protein] (PMID 37004399)
- yupingfeng inhibits the reaction [Ovalbumin results in increased expression of IL17A mRNA] (PMID 37004399)
- yupingfeng inhibits the reaction [Ovalbumin results in increased expression of IL17A protein] (PMID 37004399)
- yupingfeng inhibits the reaction [Ovalbumin results in increased expression of IL5 mRNA] (PMID 37004399)
- yupingfeng inhibits the reaction [Ovalbumin results in increased expression of IL5 protein] (PMID 37004399)
- yupingfeng inhibits the reaction [Ovalbumin results in increased expression of IL6 mRNA] (PMID 37004399)
- yupingfeng inhibits the reaction [Ovalbumin results in increased expression of IL6 protein] (PMID 37004399)
- yupingfeng inhibits the reaction [Ovalbumin results in increased expression of PIK3CA protein] (PMID 37004399)
- yupingfeng inhibits the reaction [Ovalbumin results in increased expression of TNF mRNA] (PMID 37004399)
- yupingfeng inhibits the reaction [Ovalbumin results in increased expression of TNF protein] (PMID 37004399)

Effects on cell and tissue processes:
- yupingfeng inhibits the reaction [[Ovalbumin results in increased leukocyte migration involved in inflammatory response] which results in increased eosinophil migration], in Lung (PMID 37004399)
- yupingfeng inhibits the reaction [[Ovalbumin results in increased inflammatory response] which results in decreased macrophage migration], in Lung (PMID 37004399)
- yupingfeng inhibits the reaction [Ovalbumin results in increased leukocyte migration involved in inflammatory response], in Lung (PMID 37004399)
- yupingfeng inhibits the reaction [[Ovalbumin results in increased leukocyte migration involved in inflammatory response] which results in increased neutrophil migration], in Lung (PMID 37004399)
